Reaction: GTP + Rheb <-> RhebGTP (SABIO-RK)

Homo sapiens: enzyme, RHEB (Q15382). Source: Quantification of the effect of amino acids on an integrated mTOR and insulin signaling pathway (PMID 19756306).
  - GTP + Rheb => RhebGTP
  - RhebGTP => GTP + Rheb